Glycan: (Gal)3 (GalNAc)1 (GlcNAc)2 (S)3
KEGG glycan G01877

## Properties
- Mass: 1354.2
- Composition: (Gal)3 (GalNAc)1 (GlcNAc)2 (S)3
